Linking MLL and the HGF-MET signaling pathway in liver cancer
Linking MLL and the HGF-MET signaling pathway in liver cancer. Jens U. Marquardt, et al. J Clin Invest. 2013 Jul 1;123(7):2780-2783. PMC3696572, F1

HCC is a molecularly heterogeneous disease. The present study by Takeda et al. () indicates that a subclass of patients with activated HGF-MET signaling might also display induction of MLL expression. This induction stabilizes the MLL-ETS2 complex and increases H3K4me3. Activation of this signaling cascade confers invasive tumor growth of HCC cells and seeding of distant metastasis via MMP1 and MMP3 upregulation, which might explain the poor outcome associated with MET activation. Therefore, this newly described engagement of HGF-MET and MLL might provide a promising approach for selection of HCC patients most likely to benefit from targeted therapies with MLL, taspase-1, or MET inhibitors and ultimately improve patient survival.

Candidate Homo sapiens genes, from OCR of the figure and alias matching: NDUFA13, HGF, MMP1
